Curated chemical-gene interactions, Comparative Toxicogenomics Database
Organism: Cricetulus griseus

Interactions in context:
- the compound inhibits the reaction [Copper deficiency affects the expression of ABHD12 protein] (PMID 25150618)
- the compound inhibits the reaction [Copper deficiency affects the expression of ACLY protein] (PMID 25150618)
- the compound inhibits the reaction [Copper deficiency affects the expression of AKR1A1 protein] (PMID 25150618)
- the compound inhibits the reaction [Copper deficiency affects the expression of ALDH2 protein] (PMID 25150618)
- the compound inhibits the reaction [Copper deficiency affects the expression of ANP32E protein] (PMID 25150618)
- the compound inhibits the reaction [Copper deficiency affects the expression of APLP2 protein] (PMID 25150618)
- the compound inhibits the reaction [Copper deficiency affects the expression of ARPP19 protein] (PMID 25150618)
- the compound inhibits the reaction [Copper deficiency affects the expression of CNN3 protein] (PMID 25150618)
- the compound inhibits the reaction [Copper deficiency results in increased expression of COMTD1 protein] (PMID 25150618)
- the compound inhibits the reaction [Copper deficiency results in decreased expression of COX2 protein] (PMID 25150618)
- the compound inhibits the reaction [Copper deficiency results in decreased expression of COX4I1 protein] (PMID 25150618)
- the compound inhibits the reaction [Copper deficiency results in decreased expression of COX5A protein] (PMID 25150618)
- the compound inhibits the reaction [Copper deficiency results in decreased expression of COX5B protein] (PMID 25150618)
- the compound inhibits the reaction [Copper deficiency results in decreased expression of COX6B1 protein] (PMID 25150618)
- the compound inhibits the reaction [Copper deficiency results in decreased expression of COX7A1 protein] (PMID 25150618)
- the compound inhibits the reaction [Copper deficiency results in decreased expression of COX7A2 protein] (PMID 25150618)
- the compound inhibits the reaction [Copper deficiency affects the expression of DBN1 protein] (PMID 25150618)
- the compound inhibits the reaction [Copper deficiency affects the expression of DDX18 protein] (PMID 25150618)
- the compound inhibits the reaction [Copper deficiency affects the expression of DIS3 protein] (PMID 25150618)
- the compound inhibits the reaction [Copper deficiency affects the expression of EIF3K protein] (PMID 25150618)
- the compound inhibits the reaction [Copper deficiency results in increased expression of FAM3C protein] (PMID 25150618)
- the compound inhibits the reaction [Copper deficiency results in decreased expression of HDGF protein] (PMID 25150618)
- the compound inhibits the reaction [Copper deficiency results in decreased expression of ITM2C protein] (PMID 25150618)
- the compound inhibits the reaction [Copper deficiency affects the expression of KHSRP protein] (PMID 25150618)
- the compound inhibits the reaction [Copper deficiency affects the expression of LAMB1 protein] (PMID 25150618)
- the compound inhibits the reaction [Copper deficiency affects the expression of LGMN protein] (PMID 25150618)
- the compound inhibits the reaction [Copper deficiency affects the expression of LSM5 protein] (PMID 25150618)
- the compound inhibits the reaction [Copper deficiency results in increased expression of LUC7L2 protein] (PMID 25150618)
- the compound inhibits the reaction [Copper deficiency results in increased expression of MOCS1 protein] (PMID 25150618)
- the compound inhibits the reaction [Copper deficiency affects the expression of MTHFD1L protein] (PMID 25150618)
- the compound inhibits the reaction [Copper deficiency results in increased expression of MYOF protein] (PMID 25150618)
- the compound inhibits the reaction [Copper deficiency results in decreased expression of PRDX1 protein] (PMID 25150618)
- the compound inhibits the reaction [Copper deficiency affects the expression of PSMB2 protein] (PMID 25150618)
- the compound inhibits the reaction [Copper deficiency affects the expression of PSMB8 protein] (PMID 25150618)
- the compound inhibits the reaction [Copper deficiency affects the expression of PTX3 protein] (PMID 25150618)
- the compound inhibits the reaction [Copper deficiency affects the expression of RHOT1 protein] (PMID 25150618)
- the compound inhibits the reaction [Copper deficiency affects the expression of S100A6 protein] (PMID 25150618)
- the compound inhibits the reaction [Copper deficiency results in decreased expression of SDCBP protein] (PMID 25150618)
- the compound inhibits the reaction [Copper deficiency affects the expression of SEC61B protein] (PMID 25150618)
- the compound inhibits the reaction [Copper deficiency affects the expression of STT3A protein] (PMID 25150618)
- the compound inhibits the reaction [Copper deficiency affects the expression of TAGLN2 protein] (PMID 25150618)
- the compound inhibits the reaction [Copper deficiency affects the expression of THOC2 protein] (PMID 25150618)
- the compound inhibits the reaction [Copper deficiency affects the expression of TPD52L2 protein] (PMID 25150618)
- the compound inhibits the reaction [Copper deficiency results in decreased expression of TSPAN7 protein] (PMID 25150618)
- the compound inhibits the reaction [Copper deficiency affects the expression of UAP1L1 protein] (PMID 25150618)
- the compound inhibits the reaction [Copper deficiency affects the expression of UCHL3 protein] (PMID 25150618)
- the compound inhibits the reaction [Copper deficiency affects the expression of YTHDF2 protein] (PMID 25150618)
- the compound inhibits the reaction [Copper deficiency affects the expression of ZFR protein] (PMID 25150618)

Effects on cell and tissue processes:
- the compound inhibits the reaction [Copper deficiency results in increased lactate biosynthetic process], in Ovary, Cell Line (PMID 25150618)

Compound: Betaine (MeSH D001622)
